A lipid-related gene of Macaca mulatta (LIPID MAPS Proteome Database).

This is PIP4K2A, phosphatidylinositol-5-phosphate 4-kinase type-2 alpha-like (Macaca mulatta).